EC 2.4.99.16: starch synthase (maltosyl-transferring)

Other names: alpha1,4-glucan:maltose-1-P maltosyltransferase; GMPMT
Class: Transferases (EC 2.-.-.-) > Glycosyltransferases (EC 2.4.-.-) > Transferring other glycosyl groups (EC 2.4.99.-)
Reaction catalysed:
- alpha-maltose 1-phosphate + [(1->4)-alpha-D-glucosyl](n) = [(1->4)-alpha-D-glucosyl](n+2) + phosphate
Rhea reactions: alpha-maltose 1-phosphate + [(1->4)-alpha-D-glucosyl](n) = [(1->4)-alpha-D-glucosyl](n+2) + phosphate (RHEA:42692)
Comments:
- The enzyme from from the bacterium Mycobacterium smegmatis is specific for maltose.
- It has no activity with alpha-D-glucose.
- Formerly EC 2.4.1.n5.
Pathways recorded on its proteins:
- Glycan biosynthesis; glycogen biosynthesis (4)

Swiss-Prot proteins (22 in 21 organisms):
- Arcanobacterium haemolyticum (strain ATCC 9345 / DSM 20595 / CCM 5947 / CCUG 17215 / LMG 16163 / NBRC 15585 / NCTC 8452 / 11018): glgE (D7BMJ2)
- Bifidobacterium animalis subsp. lactis (strain Bl-04 / DGCC2908 / RB 4825 / SD5219): glgE (C6A9K7)
- Bifidobacterium longum (strain NCC 2705): glgE (Q8G784)
- Burkholderia pseudomallei (strain K96243): glgE (Q63T93)
- Cereibacter sphaeroides (Rhodobacter sphaeroides): glgE (Q9JN46)
- Cereibacter sphaeroides (strain ATCC 17023 / DSM 158 / JCM 6121 / CCUG 31486 / LMG 2827 / NBRC 12203 / NCIMB 8253 / ATH 2.4.1.) (Rhodobacter sphaeroides): glgE (Q3J3M8)
- Chlorobaculum tepidum (strain ATCC 49652 / DSM 12025 / NBRC 103806 / TLS) (Chlorobium tepidum): glgE (Q8KAR6)
- Corynebacterium glutamicum (strain ATCC 13032 / DSM 20300 / JCM 1318 / BCRC 11384 / CCUG 27702 / LMG 3730 / NBRC 12168 / NCIMB 10025 / NRRL B-2784 / 534): glgE (Q8NR39)
- Corynebacterium pseudotuberculosis (strain 1002): glgE (D9Q7U8)
- Methylacidiphilum infernorum (isolate V4) (Methylokorus infernorum (strain V4)): glgE (B3DYJ8)
- Mycobacterium bovis (strain ATCC BAA-935 / AF2122/97): glgE (P63532)
- Mycobacterium tuberculosis (strain ATCC 25618 / H37Rv): glgE (P9WQ17)
- Mycobacterium tuberculosis (strain CDC 1551 / Oshkosh): glgE (P9WQ16)
- Mycolicibacterium smegmatis (strain ATCC 700084 / mc(2)155) (Mycobacterium smegmatis): glgE (Q9RP48)
- Myxococcus xanthus (strain DK1622): glgE (Q1D651)
- Picrophilus torridus (strain ATCC 700027 / DSM 9790 / JCM 10055 / NBRC 100828 / KAW 2/3): glgE (Q6L2Z8)
- Pseudomonas aeruginosa (strain ATCC 15692 / DSM 22644 / CIP 104116 / JCM 14847 / LMG 12228 / 1C / PRS 101 / PAO1): glgE (Q9I1W4)
- Rhodospirillum rubrum (strain ATCC 11170 / ATH 1.1.1 / DSM 467 / LMG 4362 / NCIMB 8255 / S1): glgE (Q2RTZ1)
- Salinibacter ruber (strain DSM 13855 / M31): glgE (Q2S498)
- Streptomyces coelicolor (strain ATCC BAA-471 / A3(2) / M145): glgE1 (Q9L1K2), glgE2 (Q9KY04)
- Xanthomonas campestris pv. campestris (strain ATCC 33913 / DSM 3586 / NCPPB 528 / LMG 568 / P 25): glgE (Q8PE50)
